Organism: Saccharomyces cerevisiae S288C
Source: YHTP2008, clusters from affinity purification and mass spectrometry

Subunits:
CTI6
DEP1
EAF3
PHO23
RCO1
RPD3
RXT2
RXT3
SAP30
SDS3
SIN3
UME1
UME6

Related known complex: HDB complex; Sin3 complex; histone deacetylase complex; histone acetyltransferase complex; NuA4 histone acetyltransferase complex; Rpd3S complex; Rpd3L complex

Complex: High-throughput cluster 18